MNXR108354: S-adenosyl-L-methionine:thiopurine S-methyltransferase

Reaction: S-adenosyl-L-homocysteine (MNXM1102167) + 6-methylthiopurine (MNXM1413) + H(+) (MNXM1) = mercaptopurine (MNXM1156) + S-adenosyl-L-methionine (MNXM1363767)
Mass and charge balanced.
EC numbers: 2.1.1.67 (thiopurine S-methyltransferase)

The same reaction in each source database:
- KEGG R03701 (S-adenosyl-L-methionine:thiopurine S-methyltransferase): S-Adenosyl-L-methionine + Thiopurine <=> S-Adenosyl-L-homocysteine + 6-Methylmercaptopurine
- KEGG R08236 (S-adenosyl-L-methionine:6-mercaptopurin S-methyltransferase): 6-Mercaptopurine + S-Adenosyl-L-methionine <=> 6-Methylmercaptopurine + S-Adenosyl-L-homocysteine
- MetaCyc THIOPURINE-S-METHYLTRANSFERASE-RXN: S-adenosyl-L-methionine + a thiopurine => S-adenosyl-L-homocysteine + a thiopurine S-methylether + H+
- Rhea 12609: mercaptopurine + S-adenosyl-L-methionine = 6-methylthiopurine + S-adenosyl-L-homocysteine + H(+)
- ModelSEED rxn02629 (S-Adenosyl-L-methionine:thiopurine S-methyltransferase; R03701; S-adenosyl-L-methionine:6-mercaptopurin S-methyltransferase): S-Adenosyl-L-methionine + Thiopurine = S-Adenosyl-homocysteine + H+ + Thiopurine S-methylether
- ModelSEED rxn11764 (S-adenosyl-L-methionine:6-mercaptopurin S-methyltransferase): S-Adenosyl-L-methionine + Mercaptopurine = S-Adenosyl-homocysteine + H+ + 6-Methylmercaptopurine
- ModelSEED rxn14313 (S-Adenosyl-L-methionine:thiopurine S-methyltransferase): S-Adenosyl-L-methionine + Thiopurine = S-Adenosyl-homocysteine + H+ + 6-Methylmercaptopurine
- ModelSEED rxn27317 (mercaptopurine methyltransferase; 6-thiopurine transmethylase; S-adenosyl-L-methionine:thiopurine S-methyltransferase; THIOPURINE-S-METHYLTRANSFERASE-RXN.c; TPMT; thiopurine S-methyltransferase; thiopurine methyltransferase): S-Adenosyl-L-methionine + Thiopurines = S-Adenosyl-homocysteine + H+ + Thiopurine-Methylethers
- VMH HMR_9504: h + S-Adenosyl-L-homocysteine + 6-Methylmercaptopurine => S-Adenosyl-L-methionine + Thiopurine
